Pathway figure: Mechanisms proposed for NET formation in response to Candida albicans
Paper: Neutrophil and Eosinophil DNA Extracellular Trap Formation: Lessons From Pathogenic Fungi. Juliana da Costa Silva, et al. Front Microbiol. 2021;12:634043. PMC7929991, F1
Possible Homo sapiens genes, matched automatically to the figure's text: CLEC6A, SYK, PC, DECR1, PRRT2, PRKCA, PRKCB, PRKCD, PRKCE, PRKCG, PRKCH, PRKCI, PRKCQ, PRKCZ, PRKD3, H1-0, H1-1, H1-2, H1-3, H1-4, H1-5, H1-6, H1-7, H1-8, H1-10, H2AB1, H2AJ, H2AZ2, H2AX, MACROH2A1, MACROH2A2, H2AZ1, H2AC1, H2AC6, H2AC7, H2AC12, H2AC14, H2AC21, H2AC20, H2AC25, H2BC1, H2BC3, H2BC5, H2BC9, H2BC11, H2BC12, H2BC13, H2BC14, H2BC15, H2BC17, H2BC18, H2BC19P, H2BC20P, H2BC21, H2BC26, H2BC12L, H2BW2, H2BW1, H3-4, H3-5, H4C7, PADI4, MPO, EPHB2, MAPK1, MAPK3

Caption: Mechanisms proposed for NET formation in response to Candida albicans. (A) Dectin-2 mediates NETosis in response to non-opsonized C. albicans via a pathway involving Syk, PKCδ, and the PAD4-mediated histone citrullination (). (B) Opsonized C. albicans triggers NETosis by a ROS-dependent pathway involving NADPH oxidase activity (mouse neutrophils) () or ROS generation by C. albicans (human neutrophils) (). PAD4-mediated citrullination is not required for NETosis in response to opsonized C. albicans, however, histone citrullination occurs during NETosis (; ). (C) Fast NETosis induced by the crosstalk upon the adhesion to fibronectin and recognition of C. albicans β-glucans by Mac-1 ().
